Relations of Homo sapiens JMJD7 in HumanCyc, through Pathway Commons
Pathway Commons derived these pairs by rule from the database's reactions. Any PMIDs belong to those reactions, and may not test the pair.

JMJD7 catalyses a step that follows the step catalysed by ABAT [PMID 29915238]; ABHD14B [PMID 29915238, 31478652]; D2HGDH [PMID 15070399, 29915238]; GOT1 [PMID 7460273, 27827456, 29915238]; GOT1L1 [PMID 29915238]; GPT [PMID 1931970, 9119391, 11863375, 15676025, 19819225, 29915238]; GPT2 [PMID 11863375, 29915238]; IDH1 [PMID 10521434, 11083877, 15173171, 15676025, 19819225, 29915238]; IDH2 [PMID 11969, 29915238]; L2HGDH [PMID 29915238]; PARK7 [PMID 25416785, 29915238]; PSAT1 [PMID 12633500, 15676025, 19819225, 29915238].
JMJD7 controls consumption of 2-oxoglutarate(2-) [PMID 15676025, 19819225, 29915238].
JMJD7 controls production of succinate(2-) [PMID 15676025, 19819225, 29915238].